MNXR111397: L-iduronate-2-sulfate 2-sulfohydrolase

Reaction: sulfate (MNXM58) + G13035 (MNXM9323) = G13034 (MNXM9267) + H2O (WATER)
Not balanced or not checked.
Compounds:
- sulfate (MNXM58; chebi:16189), O4S, charge -2, SMILES O=S(=O)([O-])[O-]
- G13035 (MNXM9323; keggG:G13035)
- G13034 (MNXM9267; keggG:G13034)
- H2O (WATER; mnx:WATER), H2O, charge 0, SMILES [H]O[H]
EC numbers: 3.1.6.13 (iduronate-2-sulfatase)

The same reaction in each source database:
- KEGG R07812 (L-iduronate-2-sulfate 2-sulfohydrolase): G13034 + H2O <=> G13035 + Sulfate
